MNXR207084: reaction in the MetaNetX namespace

Reaction: 1-Timnodnoyl-Cholesterol, Cholesterol-Ester (20:5, Delta 5,8,11,14,17) (MNXM1560800) + H2O (WATER) = H(+) (MNXM1) + cholesterol (MNXM726122) + (5Z,8Z,11Z,14Z,17Z)-eicosapentaenoate (MNXM727959)
Mass and charge balanced.
Compounds:
- 1-Timnodnoyl-Cholesterol, Cholesterol-Ester (20:5, Delta 5,8,11,14,17) (MNXM1560800; vmhM:xolest205_hs), C47H74O2, charge 0, SMILES CCC=CCC=CCC=CCC=CCC=CCCCC(=O)OC1CCC2(C)C(=CCC3C2CCC2(C)C(C(C)CCCC(C)C)CCC32)C1
- H2O (WATER; mnx:WATER), H2O, charge 0, SMILES [H]O[H]
- H(+) (MNXM1; mnx:PROTON), H, charge 1, SMILES [H+]
- cholesterol (MNXM726122; chebi:16113), C27H46O, charge 0, SMILES CC(C)CCC[C@@H](C)[C@H]1CC[C@H]2[C@@H]3CC=C4C[C@@H](O)CC[C@]4(C)[C@H]3CC[C@]12C
- (5Z,8Z,11Z,14Z,17Z)-eicosapentaenoate (MNXM727959; chebi:58562), C20H29O2, charge -1, SMILES CC/C=C\C/C=C\C/C=C\C/C=C\C/C=C\CCCC(=O)[O-]

The same reaction in each source database:
- VMH XOLEST205CEH: Water + 1-Timnodnoyl-Cholesterol, Cholesterol-Ester (20:5, Delta 5,8,11,14,17) => h + cholesterol + timnodonic acid C20:5, n-3
